Initiation and maintenance of plant stem cells in root and shoot apical meristems
Initiation and maintenance of plant stem cells in root and shoot apical meristems. Junxia Wang, et al. aBIOTECH. 2020 Jul;1(3):194-204. PMC9590467, F1

Initiation and maintenance of plant stem cells in root and shoot apical meristems. A Initiation of root stem cells during embryogenesis. Gene regulation in the initiation of stem cells in embryonic root apical meristem at the late globular stage. Antagonism between auxin and cytokinin determines the establishment of root stem cell niche. Auxin antagonizes cytokinin output by direct transcriptional activation of ARR7 and ARR15, feedback repressors of cytokinin signaling (CK signaling). Auxin regulates embryonic root stem cell initiation through the action of the MP transcription factor and auxin-labile inhibitor IAA12. And auxin cooperates with some transcription factors OBE1/2, TAA1/2, TMO5/7, and NTT to regulate the initiation of root stem cells. B Initiation of shoot stem cells during embryogenesis. Gene regulation in the initiation of stem cells in embryonic shoot apical meristem at globular embryo stage. WOX2 is involved in the initiation of shoot stem cells through regulating PIN1-dependent auxin transport. WOX2 upregulates the HD-ZIP III transcription factors, which seem to mediate WOX2 function in the initiation of shoot stem cell through regulating cytokinin biosynthesis. Thus, WOX2 and its redundant WOX paralogs are required for the initiation of the shoot stem cell by establishing a regulatory framework that balances the cytokinin and auxin pathways. ZLL and TPL mediate the initiation of stem cells in the embryonic SAM which involves the negative regulation of auxin signaling. C Regulatory pathways control the maintenance of root stem cells. Gene regulation in the maintenance of stem cells in root apical meristem. The QC-specific transcriptional regulation of WOX5 is directly restricted by ROW1, and also regulated by CLE40-ACR4 regulatory module. WOX5 inhibits CYCD1;1, CYCD3;3, and CDF4 activity to control root stem cells. And auxin induces the expression of TPST and RGF genes, and TPST in turn sulfates the RGF peptides to induce the expression of PLT. Coordination among cytokinin and auxin maintains the size of root meristem and ensures root growth. The two hormones through a simple regulatory circuit converging on the SHY2 protein, which is activated by cytokinin and inhibited by auxin and a repressor of auxin signaling that negatively regulates the PIN. D Regulatory pathways control the maintenance of shoot stem cells. The central regulatory pathway for the maintenance of shoot stem cells includes an autoregulatory negative-feedback loop comprising stem cell-promoting transcription factor WUS and differentiation-promoting peptide CLV3. Cytokinin positively regulates the maintenance of shoot stem cell activity. A feedback module between WUS and cytokinin signaling pathway produces accurate positioning of stem cell niche. The spatial auxin–cytokinin cross talk for the shoot stem cell maintenance was determined by the negative regulation of the expression of IPT5 and ARR7/15 via the auxin signaling component ARFs, and in turn by the inhibition of YUCs expression via cytokinin-responsive factors

Text mining of the figure suggests these Homo sapiens genes: NTT, ARF3
